adenosine 5'-phosphoramidate biosynthesis

Organisms with evidence: Auxenochlorella pyrenoidosa, Dictyostelium discoideum, Euglena gracilis, Hordeum vulgare, Spinacia oleracea
Source: PlantCyc 17.0

Identifier: PWY-6794
Pathway class: Purine Nucleotide Biosynthesis
Expected taxonomic range: cellular organisms
References: PMID 6274307, 7306093, 21403921

Summary:
adenosine 5'-phosphoramidate is a natural but uncommon nucleotide. The biochemistry of this compound is poorly understood. This pathway shows the biosynthesis of adenosine 5'-phosphoramidate in chlorella cells [PMID 7306093]. And this study [PMID 6274307] examined extracts of a range of organisms; Chlorella pyrenoidosa, Euglena gracilis, Spinacia oleracea, Hordeum vulgare (barley), Dictyostelium discoideum and Escherichia coli, all known to produce adenosine 5'-phosphoramidate. It is produced enzymatically in the presence of ammonia. The enzyme that catalyzes the formation of adenosine 5'-phosphoramidate from ammonia and adenosine 5'-phosphosulfate was purified and characterized as shown in this pathway [PMID 6274307]. The degradation of adenosine 5'-phosphoramidate has been studied by enzyme analysis in yellow Lupin (Lupinus luteus). The study showed that the lupin nucleoside 5'-phosphoramidase splits the P-S bond in adenosine 5'-phosphorothioate, being similar to the action of HINT 1 proteins in Arabidopsis [PMID 21403921].

Steps:
1. adenosine 5'-phosphosulfate + ammonium => adenosine 5'-phosphoramidate + sulfate + H+ (EC 2.7.7.51; 2.7.7.51-RXN)
   enzyme: adenylyl sulphate:ammonia adenylyltransferase [Auxenochlorella pyrenoidosa], gene not recorded; evidence: PMID 6274307. Note: An enzyme fraction having the activity of adenylyl sulphate:ammonia adenylyltransferase was isolated from Chlorella pyrenoidosa extracts by ammonium sulphate precipitation followed by ion exchange and gelfiltration chromatography. The purified enzyme was characterized for biochemical properties. The enzyme has very strict substrate specificity and catalyzes the formation of adenosine 5'-phosphoramidate from adenosine 5'-phosphosulfate and ammonia. The purified enzyme does not act on other known nucleoside reactions of adenosine 5'-phosphosulphate, or those catalyzed by ATP sulphurylase, adenosine 5'-phosphosulphate kinase, adenosine 5'-phosphosulphate sulphotransferase or ADP sulphurylase.
